Kinetic measurements of one enzymatic reaction
Escherichia coli: UMP/CMP kinase (EC 2.7.4.14). Source: CMP kinase from Escherichia coli is structurally related to other nucleoside monophosphate kinases (PMID 8576266).
  forward direction; recombinant; pH 7.4, 30 °C; Vmax 0.0001033 mol s^-1 g^-1, concentration(CMP) 0.0001 M, Km(ITP) 0.00087 M, concentration(ITP) 2.5e-05 to 0.002 M

Reaction: CMP + ITP <-> IDP + CDP (SABIO-RK)